MNXR129968: reaction in the MetaNetX namespace

Reaction: 2-Aminobenzoyl-KLR + SAKQ-N-(2,4-dinitrophenyl)ethylenediamine = 2-Aminobenzoyl-KLRSAKQ-N-(2,4-dinitrophenyl)ethylenediamine + H2O
Not balanced or not checked.
Compounds:
- 2-Aminobenzoyl-KLR (MNXM162274; sabiorkM:25697)
- SAKQ-N-(2,4-dinitrophenyl)ethylenediamine (MNXM169087; sabiorkM:25616)
- 2-Aminobenzoyl-KLRSAKQ-N-(2,4-dinitrophenyl)ethylenediamine (MNXM165770; sabiorkM:25726)
- H2O (WATER; mnx:WATER), H2O, charge 0, SMILES [H]O[H]
EC numbers: 3.4.21

The same reaction in each source database:
- SABIO-RK 10710: H2O + 2-Aminobenzoyl-KLRSAKQ-N-(2,4-dinitrophenyl)ethylenediamine = SAKQ-N-(2,4-dinitrophenyl)ethylenediamine + 2-Aminobenzoyl-KLR
